(+)-cubenene synthase
EC 4.2.3.63
Class: Lyases > Carbon-oxygen lyases > Acting on phosphates
Systematic name: (2E,6E)-farnesyl-diphosphate diphosphate-lyase [(+)-cubenene-forming]

Reaction:
(2E,6E)-farnesyl diphosphate = (+)-cubenene + diphosphate

Reactions in KEGG:
trans,trans-Farnesyl diphosphate <=> (+)-Cubenene + Diphosphate (R09615)

Substrates:
(2E,6E)-farnesyl diphosphate

Products:
(+)-cubenene; diphosphate

Comment:
Requires Mg2+.

History:
EC 4.2.3.63 created 2011

References:
Nabeta K et al. Bioynthesis of (+)-cubenene and (+)-epicubenol by cell-free extracts of cultured cells of Heteroscyphus planus and cyclization of [2H]farnesyl diphosphates. J Chem Soc, Perkin Trans 1 1935-1939 (1995)
Nabeta K et al. In vitro biosynthesis of cadinanes by cell-free extracts of cultured cells of Heteroscyphus planus. J Chem Soc, Perkin Trans 1 2065-2070 (1997)
